CROT: pathway-derived functional interactions
Reactome functional interaction network. Organism: Homo sapiens.

CROT is functionally linked, without direction, to [same complex, shared input] PEX10, PEX12, PEX13, PEX14, PEX2, PEX5.